Organism: Staphylococcus haemolyticus JCSC1435
Source: RegPrecise 3
Regulator type: RNA regulatory element
Size: 8 genes in 6 operons
Method: comparative genomics reconstruction; positions are relative to the first gene's start codon

Regulated operons:
- metX. Element: ACTTATTAAGAGAAG... at -171 (score 71.5). Genes: metX (SH0011): Homoserine O-acetyltransferase (EC 2.3.1.31).
- mtnE. Element: ACTTATCCAGAGAAG... at -186 (score 72.1). Genes: mtnE (SH0492): N-succinyldiaminopimelate aminotransferase (EC 2.6.1.17).
- metQ2. Element: TCTTATCAAGAGTGG... at -218 (score 88.9). Genes: metQ2 (SH0458): Methionine ABC transporter substrate-binding protein.
- metK. Element: TCTTATCCTGAGTGG... at -225 (score 79.2). Genes: metK (SH1139): S-adenosylmethionine synthetase (EC 2.5.1.6).
- metN-metP-metQ. Element: ATTCTTATCAAGAGA... at -191 (score 92.7). Genes: metN (SH2047): Methionine ABC transporter ATP-binding protein; metP (SH2046): Methionine ABC transporter permease protein; metQ (SH2045): Methionine ABC transporter substrate-binding protein.
- SH0402. Element: TCTTATTAAGAGTGA... at -173 (score 74.1). Genes: SH0402: Hypothetical protein.

Regulon: SAM regulon
Biological process: Methionine biosynthesis
Effector: S-adenosylmethionine
Regulator family: RF00162
Regulog: SAM - Staphylococcaceae
